# (Gal)1 (Glc)3 (GlcNAc)1
KEGG glycan G07107

## Properties
  Mass: 869.8
  Composition: (Gal)1 (Glc)3 (GlcNAc)1

## Cross-references
  CCSD
  GlyTouCan: G54835EN
  JCGGDB: JCGG-STR012957
